Reaction: 1,2-Diacyl-sn-glycerol(16:1(9Z)/16:0) (MNXM1091520) + Phosphatidylethanolamine(18:0/18:2(9Z,12Z)) (MNXM1093869) = Triacylglycerol (16:1(9Z)/16:0/18:2(9Z,12Z)) (MNXM1094192) + 1-octadecanoyl-sn-glycero-3-phosphoethanolamine (MNXM722840)
Not balanced or not checked.
Compounds:
- 1,2-Diacyl-sn-glycerol(16:1(9Z)/16:0) (MNXM1091520; biggM:12dgr1619Z160)
- Phosphatidylethanolamine(18:0/18:2(9Z,12Z)) (MNXM1093869; biggM:pe180182n6)
- Triacylglycerol (16:1(9Z)/16:0/18:2(9Z,12Z)) (MNXM1094192; biggM:tag1619Z160182n6)
- 1-octadecanoyl-sn-glycero-3-phosphoethanolamine (MNXM722840; chebi:75036), C23H48NO7P, charge 0, SMILES CCCCCCCCCCCCCCCCCC(=O)OC[C@@H](O)COP(=O)([O-])OCC[NH3+]

The same reaction in each source database:
- BiGG: 1-Acyl-sn-glycero-3-phosphoethanolamine (n-C18:0) + Triacylglycerol (16:1(9Z)/16:0/18:2(9Z,12Z)) = 1,2-Diacyl-sn-glycerol(16:1(9Z)/16:0) + Phosphatidylethanolamine(18:0/18:2(9Z,12Z))

Names: Phospholipid: diacylglycerol acyltransferase (16:1(9Z)/16:0/18:2(9Z,12Z))

Source identifiers: BiGG PLDAGAT_HDE_PALM_LNA_PE_12_c
MetaNetX MNXR161494
